L-isoleucine biosynthesis in Verminephrobacter eiseniae (strain EF01-2)

Class: Amino-acid biosynthesis

Sub-pathway: L-isoleucine from 2-oxobutanoate
Step 3 of 4: Dihydroxy-acid dehydratase, gene ilvD (Veis_3222), UniProt A1WMU5, EC 4.2.1.9
  (2R)-2,3-dihydroxy-3-methylbutanoate => 3-methyl-2-oxobutanoate + H2O [RHEA:24809]
  (2R,3R)-2,3-dihydroxy-3-methylpentanoate => (S)-3-methyl-2-oxopentanoate + H2O [RHEA:27694]
  Cofactors: [2Fe-2S] cluster, Mg(2+)
  Function: Functions in the biosynthesis of branched-chain amino acids. Catalyzes the dehydration of (2R,3R)-2,3-dihydroxy-3-methylpentanoate (2,3-dihydroxy-3-methylvalerate) into 2-oxo-3-methylpentanoate (2-oxo-3-methylvalerate) and of (2R)-2,3-dihydroxy-3-methylbutanoate (2,3-dihydroxyisovalerate) into 2-oxo-3-methylbutanoate (2-oxoisovalerate), the penultimate precursor to L-isoleucine and L-valine, respectively.
  Evidence for the pathway: by sequence model
